# L-5-Carboxymethylhydantoin
KEGG compound C03703

[Properties]
Formula: C5H6N2O4
Exact mass: 158.0328
Mol weight: 158.11

[Reactions]
L-5-Carboxymethylhydantoin + H2O <=> N-Carbamoyl-L-aspartate (R02284, EC 3.5.2.4)

[Cross-references]
PubChem: 6473
ChEBI: 16342
J-GLOBAL: J734.338H
